L-methionine biosynthesis via salvage pathway in Pyrococcus furiosus (strain ATCC 43587 / DSM 3638 / JCM 8422 / Vc1)

Class: Amino-acid biosynthesis

Sub-pathway: S-methyl-5-thio-alpha-D-ribose 1-phosphate from S-methyl-5'-thioadenosine (phosphorylase route)
Step 1 of 1: S-methyl-5'-thioadenosine phosphorylase, gene mtnP (PF0016), UniProt Q8U4Q8, EC 2.4.2.28
  S-methyl-5'-thioadenosine + phosphate = 5-(methylsulfanyl)-alpha-D-ribose 1-phosphate + adenine [RHEA:11852]
  Function: Catalyzes the reversible phosphorylation of S-methyl-5'-thioadenosine (MTA) to adenine and 5-methylthioribose-1-phosphate. Involved in the breakdown of MTA, a major by-product of polyamine biosynthesis. Responsible for the first step in the methionine salvage pathway after MTA has been generated from S-adenosylmethionine. Has broad substrate specificity with 6-aminopurine nucleosides as preferred substrates.
  Evidence for the pathway: by sequence model
